One subsystem of iSFxv_1172, a genome-scale metabolic model of Shigella flexneri 2002017: 1 reaction and 4 genes.

1. Salmochelin S4 Fe III transport via ton system extracellular
   H+ [periplasm] + Salmochelin-S4-Fe-III [extracellular space] → H+ [cytosol] + Salmochelin-S4-Fe-III [periplasm]
   Genes: fepA [SFxv_0549] and tonB [SFxv_1428] and exbD [SFxv_3347] and exbB [SFxv_3348]
   MetaNetX MNXR104258

Subsystem: Transport Outer Membrane